Automatic matches of the figure's words to Homo sapiens gene names (unchecked): PRKAG3, PRKAA1, DDIT3, PRKAB2, HIF1A, PRKAA2, PRKAG2, NFKB1, PRKAG1, PRKAB1, NFE2L2

Caption: Schematic presentation depicting the signaling connections through which AMPK signaling controls the major activation pathways of MDSCs. A stopper indicates an inhibitory connection and an arrow denotes an activating pathway. Abbreviations: AMPK, AMP-activated protein kinase; C/EBPβ, CCAAT-enhancer-binding protein β; CHOP, C/EBP homologous protein; HIF-1α, hypoxia-inducible factor-1α; JAK, Janus kinase; MDSC, myeloid-derived suppressor cell; NF-κB, nuclear factor-κB; NFE2L2, nuclear factor (erythroid derived 2)-like 2; STAT, signal transducer and activator of transcription
Paper: AMPK activation inhibits the functions of myeloid-derived suppressor cells (MDSC): impact on cancer and aging. Antero Salminen, et al. J Mol Med (Berl). 2019;97(8):1049-1064. PMC6647228, F1
Pathway figure: Schematic presentation depicting the signaling connections through which AMPK signaling controls the major activation pathways of MDSCs
